ER-derived vesicles protein
KEGG ortholog K20369
Symbol: ERV29, SURF4

## Functional classification
KEGG Orthology (KO) > Brite Hierarchies > Protein families: genetic information processing > Membrane trafficking
Membrane trafficking > Endoplasmic reticulum (ER) - Golgi transport > Forward pathways > ER-Golgi intermediate compartment (ERGIC) proteins

## Genes in model organisms
Homo sapiens (human): SURF4
Mus musculus (house mouse): Surf4
Drosophila melanogaster (fruit fly): Surf4
Caenorhabditis elegans (nematode): sft-4
Saccharomyces cerevisiae (budding yeast): ERV29
Rattus norvegicus (rat): Surf4
Danio rerio (zebrafish): surf4, surf4l
Schizosaccharomyces pombe (fission yeast): erv29

## Cross-references
COG: COG2259

## References
Belden WJ and Barlowe C. Role of Erv29p in collecting soluble secretory proteins into ER-derived transport vesicles. Science 294:1528-31 (2001) PMID:11711675
Mitrovic S et al. The cargo receptors Surf4, endoplasmic reticulum-Golgi intermediate compartment (ERGIC)-53, and p25 are required to maintain the architecture of ERGIC and Golgi. Mol Biol Cell 19:1976-90 (2008) PMID:18287528
